# dTDP-beta-L-rhodinose
KEGG compound C12447

Properties:
Formula: C16H26N2O13P2
Exact mass: 516.0910
Mol weight: 516.33

Reactions:
Urdamycinone B + dTDP-beta-L-rhodinose <=> 100-1 + dTDP (R06659)
104-2 + dTDP-beta-L-rhodinose + dTDP-D-olivose <=> 124-1 + 2 dTDP (R06662)
Urdamycinone F + 2 dTDP-beta-L-rhodinose + dTDP-D-olivose <=> Urdamycin F + 3 dTDP (R06664)
Aquayamycin + dTDP-beta-L-rhodinose <=> 100-2 + dTDP (R06666)
100-2 + dTDP-beta-L-rhodinose <=> Urdamycin G + dTDP (R06667)

Cross-references:
PubChem: 582837
ChEBI: 32341
J-GLOBAL: J2.783.618F
